# hsa-miR-424-5p

Organism: Mus musculus
Source: miRTarBase
Content: experimentally tested microRNA to target interactions; genes are those of the organism named

Weak evidence from HITS-CLIP聽, PMID 24038734 (4):
- Npepps (aminopeptidase puromycin sensitive)
- Cask (calcium/calmodulin dependent serine protein kinase)
- Pdcd1 (programmed cell death 1)
- Dmpk (dystrophia myotonica-protein kinase)
